Na(+)(in) + 2 H(+)(out) = Na(+)(out) + 2 H(+)(in)
Rhea reaction RHEA:29251 (part 1 of 2)

Left side:
- Na(+) [sodium(1+)] (inside): CHEBI:29101; formula Na, charge 1; SMILES [Na+]
- 2 x H(+) [hydron] (outside): CHEBI:15378; formula H, charge 1; SMILES [H+]
Right side:
- Na(+) [sodium(1+)] (outside): CHEBI:29101; formula Na, charge 1; SMILES [Na+]
- 2 x H(+) [hydron] (inside): CHEBI:15378; formula H, charge 1; SMILES [H+]
Reaction SMILES (left to right): [Na+].[H+].[H+]>>[Na+].[H+].[H+]
Status: approved, transport across a membrane, chemically balanced.
Gene Ontology function: GO:0015385 sodium:proton antiporter activity
Cross-references: EcoCyc TRANS-RXN-129; MetaCyc TRANS-RXN-129

Enzymes curated in Swiss-Prot (290 proteins, 237 organisms):
- Escherichia coli (strain K12): nhaA, Na(+)/H(+) antiporter NhaA (P13738; physiological direction left-to-right; experimental; PMID:23836890, PMID:8383669); mdtM, Multidrug resistance protein MdtM (P39386; experimental; PMID:23701827)
- Acidiphilium cryptum (strain JF-5): nhaA1, Na(+)/H(+) antiporter NhaA 1 (A5FT18; physiological direction left-to-right; by sequence model); nhaA2, Na(+)/H(+) antiporter NhaA 2 (A5FT52; physiological direction left-to-right; by sequence model); nhaA3, Na(+)/H(+) antiporter NhaA 3 (A5FTA4; physiological direction left-to-right; by sequence model)
- Acidithiobacillus ferrooxidans (strain ATCC 23270 / DSM 14882 / CIP 104768 / NCIMB 8455) (Ferrobacillus ferrooxidans (strain ATCC 23270)): nhaA, Na(+)/H(+) antiporter NhaA (B7J5J3; physiological direction left-to-right; by sequence model)
- Acidovorax sp. (strain JS42): nhaA, Na(+)/H(+) antiporter NhaA (A1WCI8; physiological direction left-to-right; by sequence model)
- Actinobacillus pleuropneumoniae serotype 3 (strain JL03): nhaA, Na(+)/H(+) antiporter NhaA (B0BTX5; physiological direction left-to-right; by sequence model)
- Actinobacillus pleuropneumoniae serotype 5b (strain L20): nhaA, Na(+)/H(+) antiporter NhaA (A3N3N9; physiological direction left-to-right; by sequence model)
- Actinobacillus pleuropneumoniae serotype 7 (strain AP76): nhaA, Na(+)/H(+) antiporter NhaA (B3H317; physiological direction left-to-right; by sequence model)
- Actinobacillus succinogenes (strain ATCC 55618 / DSM 22257 / CCUG 43843 / 130Z): nhaA, Na(+)/H(+) antiporter NhaA (A6VQU5; physiological direction left-to-right; by sequence model)
- Aeromonas hydrophila subsp. hydrophila (strain ATCC 7966 / DSM 30187 / BCRC 13018 / CCUG 14551 / JCM 1027 / KCTC 2358 / NCIMB 9240 / NCTC 8049): nhaA, Na(+)/H(+) antiporter NhaA (A0KG33; physiological direction left-to-right; by sequence model)
- Aeromonas salmonicida (strain A449): nhaA, Na(+)/H(+) antiporter NhaA (A4SIW8; physiological direction left-to-right; by sequence model)
- Albidiferax ferrireducens (strain ATCC BAA-621 / DSM 15236 / T118) (Rhodoferax ferrireducens): nhaA, Na(+)/H(+) antiporter NhaA (Q21VA4; physiological direction left-to-right; by sequence model)
- Aliarcobacter butzleri (strain RM4018) (Arcobacter butzleri): nhaA1, Na(+)/H(+) antiporter NhaA 1 (A8EUK5; physiological direction left-to-right; by sequence model); nhaA2, Na(+)/H(+) antiporter NhaA 2 (A8EVL5; physiological direction left-to-right; by sequence model)
- Aliivibrio fischeri (strain ATCC 700601 / ES114) (Vibrio fischeri): nhaA, Na(+)/H(+) antiporter NhaA (Q5E6G4; physiological direction left-to-right; by sequence model)
- Aliivibrio fischeri (strain MJ11) (Vibrio fischeri): nhaA, Na(+)/H(+) antiporter NhaA (B5FCI6; physiological direction left-to-right; by sequence model)
- Aliivibrio salmonicida (strain LFI1238) (Vibrio salmonicida (strain LFI1238)): nhaA, Na(+)/H(+) antiporter NhaA (B6EHQ0; physiological direction left-to-right; by sequence model)
- Anaeromyxobacter dehalogenans (strain 2CP-C): nhaA, Na(+)/H(+) antiporter NhaA (Q2IE76; physiological direction left-to-right; by sequence model)
- Anaeromyxobacter sp. (strain Fw109-5): nhaA, Na(+)/H(+) antiporter NhaA (A7HH11; physiological direction left-to-right; by sequence model)
- Arthrobacter sp. (strain FB24): nhaA, Na(+)/H(+) antiporter NhaA (A0JR38; physiological direction left-to-right; by sequence model)
- Azorhizobium caulinodans (strain ATCC 43989 / DSM 5975 / JCM 20966 / LMG 6465 / NBRC 14845 / NCIMB 13405 / ORS 571): nhaA, Na(+)/H(+) antiporter NhaA (A8I126; physiological direction left-to-right; by sequence model)
- Bacteroides fragilis (strain ATCC 25285 / DSM 2151 / CCUG 4856 / JCM 11019 / LMG 10263 / NCTC 9343 / Onslow / VPI 2553 / EN-2): nhaA, Na(+)/H(+) antiporter NhaA (Q5LC87; physiological direction left-to-right; by sequence model)
- Bacteroides fragilis (strain YCH46): nhaA, Na(+)/H(+) antiporter NhaA (Q64T76; physiological direction left-to-right; by sequence model)
- Bacteroides thetaiotaomicron (strain ATCC 29148 / DSM 2079 / JCM 5827 / CCUG 10774 / NCTC 10582 / VPI-5482 / E50): nhaA, Na(+)/H(+) antiporter NhaA (Q8AA31; physiological direction left-to-right; by sequence model)
- Bartonella bacilliformis (strain ATCC 35685 / KC583 / Herrer 020/F12,63): nhaA, Na(+)/H(+) antiporter NhaA (A1URT7; physiological direction left-to-right; by sequence model)
- Bartonella henselae (strain ATCC 49882 / DSM 28221 / CCUG 30454 / Houston 1) (Rochalimaea henselae): nhaA, Na(+)/H(+) antiporter NhaA (Q6G5K1; physiological direction left-to-right; by sequence model)
- Bartonella quintana (strain Toulouse) (Rochalimaea quintana): nhaA, Na(+)/H(+) antiporter NhaA (Q6G0H9; physiological direction left-to-right; by sequence model)
- Bartonella tribocorum (strain DSM 28219 / CCUG 45778 / CIP 105476 / IBS 506): nhaA, Na(+)/H(+) antiporter NhaA (A9IQG4; physiological direction left-to-right; by sequence model)
- Bifidobacterium adolescentis (strain ATCC 15703 / DSM 20083 / NCTC 11814 / E194a): nhaA, Na(+)/H(+) antiporter NhaA (A1A0Y8; physiological direction left-to-right; by sequence model)
- Bifidobacterium breve (strain NCIMB 8807 / UCC2003): nhaA, Na(+)/H(+) antiporter NhaA (Q2VPW7; physiological direction left-to-right; by sequence model)
- Bifidobacterium longum (strain NCC 2705): nhaA, Na(+)/H(+) antiporter NhaA (Q8G5R2; physiological direction left-to-right; by sequence model)
- Bordetella bronchiseptica (strain ATCC BAA-588 / NCTC 13252 / RB50) (Alcaligenes bronchisepticus): nhaA, Na(+)/H(+) antiporter NhaA (Q7WQV8; physiological direction left-to-right; by sequence model)
- Bordetella parapertussis (strain 12822 / ATCC BAA-587 / NCTC 13253): nhaA, Na(+)/H(+) antiporter NhaA (Q7W1Y0; physiological direction left-to-right; by sequence model)
- Bordetella petrii (strain ATCC BAA-461 / DSM 12804 / CCUG 43448 / CIP 107267 / Se-1111R): nhaA, Na(+)/H(+) antiporter NhaA (A9IMX7; physiological direction left-to-right; by sequence model)
- Brucella abortus (strain 2308): nhaA, Na(+)/H(+) antiporter NhaA (Q2YMB3; physiological direction left-to-right; by sequence model)
- Brucella anthropi (strain ATCC 49188 / DSM 6882 / CCUG 24695 / JCM 21032 / LMG 3331 / NBRC 15819 / NCTC 12168 / Alc 37) (Ochrobactrum anthropi): nhaA1, Na(+)/H(+) antiporter NhaA 1 (A6WW92; physiological direction left-to-right; by sequence model); nhaA2, Na(+)/H(+) antiporter NhaA 2 (A6X1P0; physiological direction left-to-right; by sequence model)
- Brucella canis (strain ATCC 23365 / NCTC 10854 / RM-666): nhaA, Na(+)/H(+) antiporter NhaA (A9M8H1; physiological direction left-to-right; by sequence model)
- Brucella melitensis biotype 1 (strain ATCC 23456 / CCUG 17765 / NCTC 10094 / 16M): nhaA, Na(+)/H(+) antiporter NhaA (Q8YFI5; physiological direction left-to-right; by sequence model)
- Brucella ovis (strain ATCC 25840 / 63/290 / NCTC 10512): nhaA, Na(+)/H(+) antiporter NhaA (A5VNX4; physiological direction left-to-right; by sequence model)
- Brucella suis (strain ATCC 23445 / NCTC 10510): nhaA, Na(+)/H(+) antiporter NhaA (B0CK83; physiological direction left-to-right; by sequence model)
- Brucella suis biovar 1 (strain 1330): nhaA, Na(+)/H(+) antiporter NhaA (Q8G2C7; physiological direction left-to-right; by sequence model)
- Campylobacter concisus (strain 13826): nhaA, Na(+)/H(+) antiporter NhaA (A7ZBN0; physiological direction left-to-right; by sequence model)
- Campylobacter curvus (strain 525.92): nhaA, Na(+)/H(+) antiporter NhaA (A7GYJ7; physiological direction left-to-right; by sequence model)
- Campylobacter fetus subsp. fetus (strain 82-40): nhaA1, Na(+)/H(+) antiporter NhaA 1 (A0RMW2; physiological direction left-to-right; by sequence model); nhaA2, Na(+)/H(+) antiporter NhaA 2 (A0RRP1; physiological direction left-to-right; by sequence model)
- Campylobacter hominis (strain ATCC BAA-381 / DSM 21671 / CCUG 45161 / LMG 19568 / NCTC 13146 / CH001A): nhaA1, Na(+)/H(+) antiporter NhaA 1 (A7HZF9; physiological direction left-to-right; by sequence model); nhaA2, Na(+)/H(+) antiporter NhaA 2 (A7I1I1; physiological direction left-to-right; by sequence model)
- Campylobacter jejuni (strain RM1221): nhaA2, Na(+)/H(+) antiporter NhaA 2 (Q5HSD8; physiological direction left-to-right; by sequence model); nhaA1, Na(+)/H(+) antiporter NhaA 1 (Q5HSD9; physiological direction left-to-right; by sequence model)
- Campylobacter jejuni subsp. doylei (strain ATCC BAA-1458 / RM4099 / 269.97): nhaA1, Na(+)/H(+) antiporter NhaA 1 (A7H5Z9; physiological direction left-to-right; by sequence model); nhaA2, Na(+)/H(+) antiporter NhaA 2 (A7H600; physiological direction left-to-right; by sequence model)
- Campylobacter jejuni subsp. jejuni serotype O:2 (strain ATCC 700819 / NCTC 11168): nhaA2, Na(+)/H(+) antiporter NhaA 2 (Q0P7X3; physiological direction left-to-right; by sequence model); nhaA1, Na(+)/H(+) antiporter NhaA 1 (Q0P7X4; physiological direction left-to-right; by sequence model)
- Campylobacter jejuni subsp. jejuni serotype O:23/36 (strain 81-176): nhaA1, Na(+)/H(+) antiporter NhaA 1 (A1W1Q6; physiological direction left-to-right; by sequence model); nhaA2, Na(+)/H(+) antiporter NhaA 2 (A1W1Q7; physiological direction left-to-right; by sequence model)
- Campylobacter jejuni subsp. jejuni serotype O:6 (strain 81116 / NCTC 11828): nhaA1, Na(+)/H(+) antiporter NhaA 1 (A8FNW6; physiological direction left-to-right; by sequence model); nhaA2, Na(+)/H(+) antiporter NhaA 2 (A8FNW7; physiological direction left-to-right; by sequence model)
- Caulobacter vibrioides (strain ATCC 19089 / CIP 103742 / CB 15) (Caulobacter crescentus): nhaA, Na(+)/H(+) antiporter NhaA (Q9AAZ2; physiological direction left-to-right; by sequence model)
- Christiangramia forsetii (strain DSM 17595 / CGMCC 1.15422 / KT0803) (Gramella forsetii): nhaA, Na(+)/H(+) antiporter NhaA (A0M0N2; physiological direction left-to-right; by sequence model)
- Citrobacter koseri (strain ATCC BAA-895 / CDC 4225-83 / SGSC4696): nhaA, Na(+)/H(+) antiporter NhaA (A8ALU0; physiological direction left-to-right; by sequence model)
- Clavibacter michiganensis subsp. michiganensis (strain NCPPB 382): nhaA1, Na(+)/H(+) antiporter NhaA 1 (A5CM04; physiological direction left-to-right; by sequence model); nhaA2, Na(+)/H(+) antiporter NhaA 2 (A5CTB2; physiological direction left-to-right; by sequence model)
- Clostridium beijerinckii (strain ATCC 51743 / NCIMB 8052) (Clostridium acetobutylicum): nhaA1, Na(+)/H(+) antiporter NhaA 1 (A6LTE4; physiological direction left-to-right; by sequence model); nhaA2, Na(+)/H(+) antiporter NhaA 2 (A6LXJ5; physiological direction left-to-right; by sequence model)
- Cronobacter sakazakii (strain ATCC BAA-894) (Enterobacter sakazakii): nhaA, Na(+)/H(+) antiporter NhaA (A7MIL1; physiological direction left-to-right; by sequence model)
- Cupriavidus necator (strain ATCC 17699 / DSM 428 / KCTC 22496 / NCIMB 10442 / H16 / Stanier 337) (Ralstonia eutropha): nhaA, Na(+)/H(+) antiporter NhaA (Q0K437; physiological direction left-to-right; by sequence model)
- Cutibacterium acnes (strain DSM 16379 / KPA171202) (Propionibacterium acnes): nhaA, Na(+)/H(+) antiporter NhaA (Q6AB77; physiological direction left-to-right; by sequence model)
- Cytophaga hutchinsonii (strain ATCC 33406 / DSM 1761 / CIP 103989 / NBRC 15051 / NCIMB 9469 / D465): nhaA, Na(+)/H(+) antiporter NhaA (Q11TX2; physiological direction left-to-right; by sequence model)
- Dechloromonas aromatica (strain RCB): nhaA, Na(+)/H(+) antiporter NhaA (Q47I87; physiological direction left-to-right; by sequence model)
- Deinococcus geothermalis (strain DSM 11300 / CIP 105573 / AG-3a): nhaA1, Na(+)/H(+) antiporter NhaA 1 (Q1IY26; physiological direction left-to-right; by sequence model); nhaA2, Na(+)/H(+) antiporter NhaA 2 (Q1J2Y8; physiological direction left-to-right; by sequence model)
- Desulfitobacterium hafniense (strain DSM 10664 / DCB-2): nhaA, Na(+)/H(+) antiporter NhaA (B8FPI3; physiological direction left-to-right; by sequence model)
- Desulfitobacterium hafniense (strain Y51): nhaA, Na(+)/H(+) antiporter NhaA (Q24V86; physiological direction left-to-right; by sequence model)
- Desulfotalea psychrophila (strain LSv54 / DSM 12343): nhaA, Na(+)/H(+) antiporter NhaA (Q6AQH5; physiological direction left-to-right; by sequence model)
- Dichelobacter nodosus (strain VCS1703A): nhaA, Na(+)/H(+) antiporter NhaA (A5EUT7; physiological direction left-to-right; by sequence model)
- Edwardsiella ictaluri (strain 93-146): nhaA, Na(+)/H(+) antiporter NhaA (C5B7L9; physiological direction left-to-right; by sequence model)
- Enterobacter sp. (strain 638): nhaA, Na(+)/H(+) antiporter NhaA (A4W6D7; physiological direction left-to-right; by sequence model)
- Erwinia tasmaniensis (strain DSM 17950 / CFBP 7177 / CIP 109463 / NCPPB 4357 / Et1/99): nhaA, Na(+)/H(+) antiporter NhaA (B2VH05; physiological direction left-to-right; by sequence model)
- Erythrobacter litoralis (strain HTCC2594): nhaA2, Na(+)/H(+) antiporter NhaA 2 (Q2NCP2; physiological direction left-to-right; by sequence model); nhaA1, Na(+)/H(+) antiporter NhaA 1 (Q2NDA1; physiological direction left-to-right; by sequence model)
- Escherichia coli (strain UTI89 / UPEC): nhaA, Na(+)/H(+) antiporter NhaA (Q1RGI2; physiological direction left-to-right; by sequence model)
- Escherichia coli O139:H28 (strain E24377A / ETEC): nhaA, Na(+)/H(+) antiporter NhaA (A7ZHA6; physiological direction left-to-right; by sequence model)
- Escherichia coli O157:H7: nhaA, Na(+)/H(+) antiporter NhaA (Q8XA63; physiological direction left-to-right; by sequence model)
- Escherichia coli O1:K1 / APEC: nhaA, Na(+)/H(+) antiporter NhaA (A1A771; physiological direction left-to-right; by sequence model)
- Escherichia coli O6:H1 (strain CFT073 / ATCC 700928 / UPEC): nhaA, Na(+)/H(+) antiporter NhaA (Q8FLC1; physiological direction left-to-right; by sequence model)
- Escherichia coli O6:K15:H31 (strain 536 / UPEC): nhaA, Na(+)/H(+) antiporter NhaA (Q0TLW9; physiological direction left-to-right; by sequence model)
- Escherichia coli O9:H4 (strain HS): nhaA, Na(+)/H(+) antiporter NhaA (A7ZVW6; physiological direction left-to-right; by sequence model)
- Flavobacterium johnsoniae (strain ATCC 17061 / DSM 2064 / JCM 8514 / BCRC 14874 / CCUG 350202 / NBRC 14942 / NCIMB 11054 / UW101) (Cytophaga johnsonae): nhaA2, Na(+)/H(+) antiporter NhaA 2 (A5FBK7; physiological direction left-to-right; by sequence model); nhaA1, Na(+)/H(+) antiporter NhaA 1 (A5FLP0; physiological direction left-to-right; by sequence model)
- Flavobacterium psychrophilum (strain ATCC 49511 / DSM 21280 / CIP 103535 / JIP02/86): nhaA, Na(+)/H(+) antiporter NhaA (A6H0G8; physiological direction left-to-right; by sequence model)
- Francisella tularensis subsp. holarctica (strain FTNF002-00 / FTA): nhaA, Na(+)/H(+) antiporter NhaA (A7N9B9; physiological direction left-to-right; by sequence model)
- Francisella tularensis subsp. holarctica (strain LVS): nhaA, Na(+)/H(+) antiporter NhaA (Q2A5W5; physiological direction left-to-right; by sequence model)
- Francisella tularensis subsp. holarctica (strain OSU18): nhaA, Na(+)/H(+) antiporter NhaA (Q0BP56; physiological direction left-to-right; by sequence model)
- Francisella tularensis subsp. mediasiatica (strain FSC147): nhaA, Na(+)/H(+) antiporter NhaA (B2SEL7; physiological direction left-to-right; by sequence model)
- Francisella tularensis subsp. novicida (strain ATCC 15482 / CCUG 33449 / U112): nhaA, Na(+)/H(+) antiporter NhaA (A0Q8N8; physiological direction left-to-right; by sequence model)
- Francisella tularensis subsp. tularensis (strain FSC 198): nhaA, Na(+)/H(+) antiporter NhaA (Q14FP4; physiological direction left-to-right; by sequence model)
- Francisella tularensis subsp. tularensis (strain SCHU S4 / Schu 4): nhaA, Na(+)/H(+) antiporter NhaA (Q5NE91; physiological direction left-to-right; by sequence model)
- Francisella tularensis subsp. tularensis (strain WY96-3418): nhaA, Na(+)/H(+) antiporter NhaA (A4IVT5; physiological direction left-to-right; by sequence model)
- Frankia alni (strain DSM 45986 / CECT 9034 / ACN14a): nhaA3, Na(+)/H(+) antiporter NhaA 3 (Q0RG46; physiological direction left-to-right; by sequence model); nhaA2, Na(+)/H(+) antiporter NhaA 2 (Q0RHS2; physiological direction left-to-right; by sequence model); nhaA1, Na(+)/H(+) antiporter NhaA 1 (Q0RPD5; physiological direction left-to-right; by sequence model)
- Frankia casuarinae (strain DSM 45818 / CECT 9043 / HFP020203 / CcI3): nhaA, Na(+)/H(+) antiporter NhaA (Q2J9U7; physiological direction left-to-right; by sequence model)
- Geobacter metallireducens (strain ATCC 53774 / DSM 7210 / GS-15): nhaA, Na(+)/H(+) antiporter NhaA (Q39WP5; physiological direction left-to-right; by sequence model)
- Geobacter sulfurreducens (strain ATCC 51573 / DSM 12127 / PCA): nhaA, Na(+)/H(+) antiporter NhaA (Q74AP9; physiological direction left-to-right; by sequence model)
- Geotalea uraniireducens (strain Rf4) (Geobacter uraniireducens): nhaA, Na(+)/H(+) antiporter NhaA (A5G6V8; physiological direction left-to-right; by sequence model)
- Glaesserella parasuis serovar 5 (strain SH0165) (Haemophilus parasuis): nhaA, Na(+)/H(+) antiporter NhaA (B8F7T0; physiological direction left-to-right; by sequence model)
- Gluconacetobacter diazotrophicus (strain ATCC 49037 / DSM 5601 / CCUG 37298 / CIP 103539 / LMG 7603 / PAl5): nhaA, Na(+)/H(+) antiporter NhaA (A9H2L4; physiological direction left-to-right; by sequence model)
- Gluconobacter oxydans (strain 621H) (Gluconobacter suboxydans): nhaA, Na(+)/H(+) antiporter NhaA (Q5FNE6; physiological direction left-to-right; by sequence model)
- Granulibacter bethesdensis (strain ATCC BAA-1260 / CGDNIH1): nhaA, Na(+)/H(+) antiporter NhaA (Q0BSV4; physiological direction left-to-right; by sequence model)
- Haemophilus ducreyi (strain 35000HP / ATCC 700724): nhaA, Na(+)/H(+) antiporter NhaA (Q7VN39; physiological direction left-to-right; by sequence model)
- Haemophilus influenzae (strain 86-028NP): nhaA, Na(+)/H(+) antiporter NhaA (Q4QNW1; physiological direction left-to-right; by sequence model)
- Haemophilus influenzae (strain ATCC 51907 / DSM 11121 / KW20 / Rd): nhaA, Na(+)/H(+) antiporter NhaA (P44581; physiological direction left-to-right; by sequence model)
- Haemophilus influenzae (strain PittEE): nhaA, Na(+)/H(+) antiporter NhaA (A5UAR0; physiological direction left-to-right; by sequence model)
- Haemophilus influenzae (strain PittGG): nhaA, Na(+)/H(+) antiporter NhaA (A5UG30; physiological direction left-to-right; by sequence model)
- Helicobacter acinonychis (strain Sheeba): nhaA, Na(+)/H(+) antiporter NhaA (Q17YZ5; physiological direction left-to-right; by sequence model)
- Helicobacter hepaticus (strain ATCC 51449 / 3B1): nhaA2, Na(+)/H(+) antiporter NhaA 2 (Q7VFN0; physiological direction left-to-right; by sequence model); nhaA1, Na(+)/H(+) antiporter NhaA 1 (Q7VFN1; physiological direction left-to-right; by sequence model)
- Helicobacter pylori (strain ATCC 700392 / 26695) (Campylobacter pylori): nhaA, Na(+)/H(+) antiporter NhaA (O26076; physiological direction left-to-right; by sequence model)
- Helicobacter pylori (strain DSM 105292 / G27): nhaA, Na(+)/H(+) antiporter NhaA (B5Z9I3; physiological direction left-to-right; by sequence model)
- Helicobacter pylori (strain HPAG1): nhaA, Na(+)/H(+) antiporter NhaA (Q1CR54; physiological direction left-to-right; by sequence model)
- Helicobacter pylori (strain J99 / ATCC 700824) (Campylobacter pylori J99): nhaA, Na(+)/H(+) antiporter NhaA (Q9ZJ68; physiological direction left-to-right; by sequence model)
- Helicobacter pylori (strain P12): nhaA, Na(+)/H(+) antiporter NhaA (B6JP50; physiological direction left-to-right; by sequence model)
- Herminiimonas arsenicoxydans: nhaA, Na(+)/H(+) antiporter NhaA (A4G6P0; physiological direction left-to-right; by sequence model)
- Histophilus somni (strain 129Pt) (Haemophilus somnus): nhaA, Na(+)/H(+) antiporter NhaA (Q0I3A2; physiological direction left-to-right; by sequence model)
- Jannaschia sp. (strain CCS1): nhaA, Na(+)/H(+) antiporter NhaA (Q28L40; physiological direction left-to-right; by sequence model)
- Janthinobacterium sp. (strain Marseille) (Minibacterium massiliensis): nhaA, Na(+)/H(+) antiporter NhaA (A6SWX0; physiological direction left-to-right; by sequence model)
- Kineococcus radiotolerans (strain ATCC BAA-149 / DSM 14245 / SRS30216): nhaA1, Na(+)/H(+) antiporter NhaA 1 (A6W4F5; physiological direction left-to-right; by sequence model); nhaA2, Na(+)/H(+) antiporter NhaA 2 (A6W9V1; physiological direction left-to-right; by sequence model)
- Klebsiella pneumoniae subsp. pneumoniae (strain ATCC 700721 / MGH 78578): nhaA1, Na(+)/H(+) antiporter NhaA 1 (A6T4F6; physiological direction left-to-right; by sequence model); nhaA2, Na(+)/H(+) antiporter NhaA 2 (A6TJ58; physiological direction left-to-right; by sequence model)
- Koribacter versatilis (strain Ellin345): nhaA, Na(+)/H(+) antiporter NhaA (Q1IJ81; physiological direction left-to-right; by sequence model)
- Legionella pneumophila (strain Corby): nhaA, Na(+)/H(+) antiporter NhaA (A5IF79; physiological direction left-to-right; by sequence model)
- Legionella pneumophila (strain Lens): nhaA, Na(+)/H(+) antiporter NhaA (Q5WU67; physiological direction left-to-right; by sequence model)
- Legionella pneumophila (strain Paris): nhaA, Na(+)/H(+) antiporter NhaA (Q5X2E5; physiological direction left-to-right; by sequence model)
- Magnetococcus marinus (strain ATCC BAA-1437 / JCM 17883 / MC-1): nhaA1, Na(+)/H(+) antiporter NhaA 1 (A0L5H1; physiological direction left-to-right; by sequence model); nhaA2, Na(+)/H(+) antiporter NhaA 2 (A0L9Y5; physiological direction left-to-right; by sequence model)
- Mannheimia succiniciproducens (strain KCTC 0769BP / MBEL55E): nhaA, Na(+)/H(+) antiporter NhaA (Q65RK2; physiological direction left-to-right; by sequence model)
- Maricaulis maris (strain MCS10) (Caulobacter maris): nhaA, Na(+)/H(+) antiporter NhaA (Q0AM65; physiological direction left-to-right; by sequence model)
- Mesorhizobium japonicum (strain LMG 29417 / CECT 9101 / MAFF 303099) (Mesorhizobium loti (strain MAFF 303099)): nhaA, Na(+)/H(+) antiporter NhaA (Q98C38; physiological direction left-to-right; by sequence model)
- Mycobacterium sp. (strain JLS): nhaA1, Na(+)/H(+) antiporter NhaA 1 (A3PTR0; physiological direction left-to-right; by sequence model); nhaA2, Na(+)/H(+) antiporter NhaA 2 (A3PYK5; physiological direction left-to-right; by sequence model)
